Tricarboxylic acid cycle in Archaeoglobus fulgidus (strain ATCC 49558 / DSM 4304 / JCM 9628 / NBRC 100126 / VC-16)

Class: Carbohydrate metabolism

Member: Succinate dehydrogenase hydrophobic membrane anchor subunit, gene sdhD (AF_0684), UniProt O29573
  Cofactors: heme
  Location: Cell membrane; Multi-pass membrane protein
  Function: Membrane-anchoring subunit of succinate dehydrogenase (SDH).

Sub-pathway: succinate from succinyl-CoA (ligase route)
Step 1 of 1: Succinate--CoA ligase [ADP-forming] subunit beta 1, gene sucC1 (AF_1540), UniProt O28732, EC 6.2.1.5
  succinyl-CoA + ADP + phosphate => succinate + ATP + CoA [RHEA:17661]
  succinyl-CoA + GDP + phosphate => GTP + succinate + CoA [RHEA:22120]
  Cofactors: Mg(2+)
  Function: Succinyl-CoA synthetase functions in the citric acid cycle (TCA), coupling the hydrolysis of succinyl-CoA to the synthesis of either ATP or GTP and thus represents the only step of substrate-level phosphorylation in the TCA. The beta subunit provides nucleotide specificity of the enzyme and binds the substrate succinate, while the binding sites for coenzyme A and phosphate are found in the alpha subunit.
  Evidence for the pathway: by sequence model
Step 1 of 1: Succinate--CoA ligase [ADP-forming] subunit beta 2, gene sucC2 (AF_2186), UniProt O28097, EC 6.2.1.5
  succinyl-CoA + ADP + phosphate => succinate + ATP + CoA [RHEA:17661]
  succinyl-CoA + GDP + phosphate => GTP + succinate + CoA [RHEA:22120]
  Cofactors: Mg(2+)
  Function: Succinyl-CoA synthetase functions in the citric acid cycle (TCA), coupling the hydrolysis of succinyl-CoA to the synthesis of either ATP or GTP and thus represents the only step of substrate-level phosphorylation in the TCA. The beta subunit provides nucleotide specificity of the enzyme and binds the substrate succinate, while the binding sites for coenzyme A and phosphate are found in the alpha subunit.
  Evidence for the pathway: by sequence model
Step 1 of 1: Succinate--CoA ligase [ADP-forming] subunit alpha 1, gene sucD1 (AF_1539), UniProt O28733, EC 6.2.1.5
  succinyl-CoA + ADP + phosphate => succinate + ATP + CoA [RHEA:17661]
  succinyl-CoA + GDP + phosphate => GTP + succinate + CoA [RHEA:22120]
  Function: Succinyl-CoA synthetase functions in the citric acid cycle (TCA), coupling the hydrolysis of succinyl-CoA to the synthesis of either ATP or GTP and thus represents the only step of substrate-level phosphorylation in the TCA. The alpha subunit of the enzyme binds the substrates coenzyme A and phosphate, while succinate binding and nucleotide specificity is provided by the beta subunit.
  Evidence for the pathway: by sequence model
Step 1 of 1: Succinate--CoA ligase [ADP-forming] subunit alpha 2, gene sucD2 (AF_2185), UniProt O28098, EC 6.2.1.5
  succinyl-CoA + ADP + phosphate => succinate + ATP + CoA [RHEA:17661]
  succinyl-CoA + GDP + phosphate => GTP + succinate + CoA [RHEA:22120]
  Evidence for the pathway: by sequence model
